ModelSEED biochemistry: compounds

1'-carboxy-chondrochloren B (cpd32269): formula C29H43ClNO9, charge -1, mass 585.113; SMILES CCCC[C@@H](C)[C@H](O)[C@H](C)C(=O)/C(C)=C/C(OC)[C@@H](O)C(OCC)C(=O)N[C@H](Cc1ccc(O)c(Cl)c1)C(=O)[O-]; InChIKey GOTORXHCOMNKGN-KDLMVTMWSA-M; MetaCyc CPD-18434; reaction: FAD + H+ + 1'-carboxy-chondrochloren B <=> CO2 + FADH2 + chondrochloren B (rxn44320)
4-toluenecarboxylate-adenylate (cpd32270): formula C18H19N5O8P, charge -1, mass 464.351; SMILES Cc1ccc(C(=O)OP(=O)([O-])OC[C@H]2O[C@@H](n3cnc4c(N)ncnc43)[C@H](O)[C@@H]2O)cc1; InChIKey NVRMEESAIWUFLI-LSCFUAHRSA-M; MetaCyc CPD-18449
10-cis-heptadecenoyl-CoA (cpd32271): formula C38H62N7O17P3S, charge -4, mass 1013.926; SMILES CCCCCC/C=C\CCCCCCCCC(=O)SCCNC(=O)CCNC(=O)[C@H](O)C(C)(C)COP(=O)([O-])OP(=O)([O-])OC[C@H]1O[C@@H](n2cnc3c(N)ncnc32)[C@H](O)[C@@H]1OP(=O)([O-])[O-]; InChIKey KFMWWNZRDBMYES-YGUIASHKSA-J; synonyms 10Z-heptadecenoyl-CoA; MetaCyc CPD-15635; reaction: 2 H2O + 2 NAD + 2 O2 + 2 CoA + 10-cis-heptadecenoyl-CoA => 2 NADH + 2 Acetyl-CoA + 2 H2O2 + 2 H+ + 6-cis-tridecenoyl-CoA (rxn42252)
3,5-dimethylphenol (cpd32272): formula C8H10O, charge 0, mass 122.166; SMILES Cc1cc(C)cc(O)c1; InChIKey TUAMRELNJMMDMT-UHFFFAOYSA-N; synonyms 3,5-xylenol; MetaCyc CPD-16608; reaction: NADH + O2 + H+ + 3,5-dimethylphenol => H2O + NAD + 3-(hydroxymethyl)-5-methylphenol (rxn43072)
2-acetamido-4-amino-2,4,6-trideoxy-D-glucopyranose (cpd32273): formula C8H17N2O4, charge 1, mass 205.233; SMILES CC(=O)N[C@H]1C(O)O[C@H](C)[C@@H]([NH3+])[C@@H]1O; InChIKey ISOLGZVBSWHFJY-BCGGOHGTSA-O; synonyms 2-acetamido-4-amino-2,4,6-trideoxy-D-glucose; N-acetylbacillosamine; MetaCyc CPD-19334
MIPC-2' (C24) (cpd32274): formula C54H105NO17P, charge -1, mass 1071.394; SMILES CCCCCCCCCCCCCCCCCCCCCC[C@H](O)C(=O)N[C@@H](COP(=O)([O-])O[C@@H]1[C@H](O)[C@H](O)[C@@H](O)[C@H](O)[C@H]1O[C@@H]1O[C@H](CO)[C@@H](O)[C@H](O)[C@@H]1O)[C@H](O)CCCCCCCCCCCCCCC; InChIKey JANMBMKTOMMZFP-SPFZDKAQSA-M; synonyms MIPC-B' (C24); Man-beta1-2-Ins-1-P-Cer(d18:0/2-OH-24:0); mannosylinositol phosphoceramide B' (C24); MetaCyc CPD-16389
beta2-tomatine (cpd32275): formula C44H74NO16, charge 1, mass 872.058; SMILES C[C@H]1CC[C@]2([NH2+]C1)O[C@H]1C[C@H]3[C@@H]4CC[C@H]5C[C@@H](O[C@@H]6O[C@H](CO)[C@H](O[C@@H]7O[C@H](CO)[C@@H](O)[C@H](O[C@@H]8OC[C@@H](O)[C@H](O)[C@H]8O)[C@H]7O)[C@H](O)[C@H]6O)CC[C@]5(C)[C@H]4CC[C@]3(C)[C@H]1[C@@H]2C; InChIKey OOXSVXSQCBGCTK-XZGGSPBXSA-O; MetaCyc CPD-18763; reaction: H2O + Tomatine <=> beta-D-Glucose + beta2-tomatine (rxn57646)
Gly-Ser (cpd32276): formula C5H10N2O4, charge 0, mass 162.145; SMILES [NH3+]CC(=O)N[C@@H](CO)C(=O)[O-]; InChIKey BCCRXDTUTZHDEU-VKHMYHEASA-N; synonyms glycyl-L-serine; MetaCyc CPD-20342
CDP-1,2-dimyristoylglycerol (cpd32277): formula C40H71N3O15P2, charge -2, mass 895.959; SMILES CCCCCCCCCCCCCC(=O)OC[C@H](COP(=O)([O-])OP(=O)([O-])OC[C@H]1O[C@@H](n2ccc(N)nc2=O)[C@H](O)[C@@H]1O)OC(=O)CCCCCCCCCCCCC; InChIKey ICFWXMWHAMIZGF-WNAWUNHNSA-L; MetaCyc CPD-18388
monodeglucosyl avenacin A-1 (cpd32278): formula C49H73NO16, charge 0, mass 932.113; SMILES CNc1ccccc1C(=O)O[C@H]1C[C@@]2(C)[C@@H](C[C@@]1(C)C=O)[C@@]13O[C@@H]1C[C@@H]1[C@@]4(C)CC[C@H](O[C@@H]5OC[C@H](O)[C@H](O)[C@H]5O[C@@H]5O[C@H](CO)[C@@H](O)[C@H](O)[C@H]5O)[C@@](C)(CO)[C@@H]4CC[C@@]1(C)[C@]3(C)C[C@@H]2O; InChIKey SRFOOYAHGIGROO-QHUCUAONSA-N; MetaCyc CPD-16626
Allp (cpd32279): synonyms x-dall-HEX-1:5; MetaCyc X-DALL-HEX-1:5
ent-atiserene (cpd32280): formula C20H32, charge 0, mass 272.473; SMILES C=C1CC23CCC1C[C@H]2[C@]1(C)CCCC(C)(C)[C@H]1CC3; InChIKey LFRRHLVVLXYROS-VYCOEXPQSA-N; MetaCyc CPD-20256; reaction: Copalyl diphosphate <=> PPi + ent-atiserene (rxn43356)
2-methyltetrahymanol (cpd32281): formula C31H54O, charge 0, mass 442.767; SMILES CC1CC(C)(C)[C@@H]2CC[C@]3(C)[C@H](CC[C@@H]4[C@@]5(C)CC[C@H](O)C(C)(C)[C@@H]5CC[C@]43C)[C@@]2(C)C1; InChIKey IRUAZLSVSAWHSS-ZFDXCPBPSA-N; MetaCyc CPD-14517; reaction: L-Methionine + 5'-Deoxyadenosine + cob(III)alamin + 2-methyltetrahymanol => S-Adenosyl-L-methionine + Tetrahymanol + Methylcobalamin (rxn43353)
L-altritol (cpd32283): formula C6H14O6, charge 0, mass 182.173; SMILES OC[C@H](O)[C@H](O)[C@H](O)[C@@H](O)CO; InChIKey FBPFZTCFMRRESA-OMMKOOBNSA-N; synonyms L-talitol; MetaCyc CPD-15702
core oligosaccharide (E. coli R1 core type) (cpd32284): formula C67H108O64P2, charge -6, mass 1999.499; SMILES O=C([O-])[C@@]1(O[C@@H]2C[C@](O)(C(=O)[O-])O[C@H]([C@H](O)CO)[C@@H]2O[C@H]2O[C@H]([C@@H](O)CO)[C@@H](OP(=O)([O-])[O-])[C@H](O[C@@H]3O[C@H]([C@H](O)CO[C@H]4O[C@H]([C@@H](O)CO)[C@@H](O)[C@H](O)[C@@H]4O)[C@@H](OP(=O)([O-])[O-])[C@H](O[C@H]4O[C@H](CO)[C@@H](O)[C@H](O[C@H]5O[C@H](CO)[C@@H](O)[C@H](O[C@@H]6O[C@H](CO)[C@@H](O)[C@H](O)[C@H]6O)[C@H]5O[C@H]5O[C@H](CO)[C@H](O)[C@H](O)[C@H]5O[C@H]5O[C@H](CO)[C@H](O)[C@H](O)[C@H]5O)[C@H]4O)[C@@H]3O)[C@@H]2O)C[C@@H](O)[C@@H](O)[C@@H]([C@H](O)CO)O1; InChIKey DOFFBOQYBHAFST-CIFWIKEZSA-H; MetaCyc CPD-21362
5-hydroxy-CMP (cpd32285): formula C9H12N3O9P, charge -2, mass 337.182; SMILES Nc1nc(=O)n([C@@H]2O[C@H](COP(=O)([O-])[O-])[C@@H](O)[C@H]2O)cc1O; InChIKey QONOHPMEMVHOPP-UAKXSSHOSA-L; synonyms 5-hydroxycytidine monophosphate; MetaCyc CPD-15158; reaction: H2O + 5-hydroxy-CTP => PPi + H+ + 5-hydroxy-CMP (rxn43334)
coelenterazine v (cpd32286): formula C28H21N3O3, charge 0, mass 447.492; SMILES Oc1ccc(Cc2nc3c(Cc4ccccc4)nc4c5ccc(O)cc5ccc4n3c2O)cc1; InChIKey XEYXBCIRSGKXEO-UHFFFAOYSA-N; synonyms v-coelenterazine; MetaCyc CPD-20232
S-(hercyn-2-yl)-L-cysteine thio-ether (cpd32287): formula C12H20N4O4S, charge 0, mass 316.374; SMILES C[N+](C)(C)[C@@H](Cc1c[nH]c(SC[C@H]([NH3+])C(=O)[O-])n1)C(=O)[O-]; InChIKey XZNPNXSZABHULP-IUCAKERBSA-N; MetaCyc CPD-19389
(2S,4S,6S,8S,10R,12R,14R,15R)-15-hydroxy-2,4,6,8,10,12,14-heptamethyl-triacontanoyl-CoA (cpd32289): formula C58H104N7O18P3S, charge -4, mass 1312.477; SMILES CCCCCCCCCCCCCCC[C@@H](O)[C@H](C)C[C@H](C)C[C@H](C)C[C@H](C)C[C@H](C)C[C@H](C)C[C@H](C)C(=O)SCCNC(=O)CCNC(=O)[C@H](O)C(C)(C)COP(=O)([O-])OP(=O)([O-])OC[C@H]1O[C@@H](n2cnc3c(N)ncnc32)[C@H](O)[C@@H]1OP(=O)([O-])[O-]; InChIKey FBEAEUPYWXACRC-MWWJZZDZSA-J; synonyms C37-hydroxyphthioceranyl-CoA; MetaCyc CPD-18707
tetraethylammonium (cpd32293): formula C9H24N, charge 1, mass 146.295; SMILES C.CC[N+](CC)(CC)CC; InChIKey JUCPIUUYZVNZSC-UHFFFAOYSA-N; MetaCyc CPD-19542
Coalpha-[alpha-(5-hydroxybenzimidazolyl)]-Cobeta-cyanocobamide (cpd32294): formula C61H84CoN14O15P, charge 0, mass 1343.323; SMILES CC1=C2[N]3[C@@H]4[C@H](CC(N)=O)[C@@]2(C)CCC(=O)NC[C@@H](C)OP(=O)([O-])O[C@H]2[C@@H](O)[C@H](O[C@@H]2CO)n2c[n+](c5cc(O)ccc52)[Co-3]325([C]#N)[N+]3=C1[C@@H](CCC(N)=O)C(C)(C)C3=CC1=[N+]2C(=C(C)C2=[N+]5[C@]4(C)[C@@](C)(CC(N)=O)[C@@H]2CCC(N)=O)[C@@](C)(CC(N)=O)[C@@H]1CCC(N)=O; InChIKey XYDPGFKGPKMZPQ-CXCINMATSA-M; MetaCyc CPD-20876
core oligosaccharide-lipid A (E. coli R3 core type) (cpd32307): formula C163H283N3O88P4, charge -10, mass 3816.891; SMILES CCCCCCCCCCCCCC(=O)O[C@H](CCCCCCCCCCC)CC(=O)O[C@@H]1[C@@H](NC(=O)C[C@@H](CCCCCCCCCCC)OC(=O)CCCCCCCCCCC)[C@H](OC[C@H]2O[C@H](OP(=O)([O-])[O-])[C@H](NC(=O)C[C@H](O)CCCCCCCCCCC)[C@@H](OC(=O)C[C@H](O)CCCCCCCCCCC)[C@@H]2O)O[C@H](CO[C@]2(C(=O)[O-])C[C@@H](O[C@]3(C(=O)[O-])C[C@@H](O)[C@@H](O)[C@@H]([C@H](O)CO)O3)[C@@H](O[C@H]3O[C@H]([C@@H](O)CO)[C@@H](OP(=O)([O-])[O-])[C@H](O[C@@H]4O[C@H]([C@H](O)CO[C@H]5O[C@H]([C@@H](O)CO)[C@@H](O)[C@H](O)[C@@H]5O)[C@@H](OP(=O)([O-])[O-])[C@H](O[C@H]5O[C@H](CO)[C@@H](O)[C@H](O[C@H]6O[C@H](CO)[C@H](O)[C@H](O[C@H]7O[C@H](CO)[C@@H](O)[C@H](O)[C@H]7NC(C)=O)[C@H]6O[C@H]6O[C@H](CO)[C@@H](O)[C@H](O)[C@H]6O[C@H]6O[C@H](CO)[C@@H](O)[C@H](O)[C@H]6O)[C@H]5O)[C@@H]4O)[C@@H]3O)[C@@H]([C@H](O)CO)O2)[C@H]1OP(=O)([O-])[O-]; InChIKey ODFIORWVKWLISI-FOYAPYCFSA-D; synonyms lipid A-core oligosaccharide (E. coli R3 core type); MetaCyc CPD-21356
3-phosphohistidine (cpd32308): formula C6H8N3O5P, charge -2, mass 233.12; SMILES [NH3+][C@@H](Cc1cn(P(=O)([O-])[O-])cn1)C(=O)[O-]; InChIKey MOYPZVWCTBPWEH-YFKPBYRVSA-L; synonyms N(tele)-phospho-L-histidine; Ntau-phospho-L-histidine; MetaCyc CPD-18514
MIPC-3 (cpd32310): formula C56H109NO18P, charge -1, mass 1115.447; SMILES CCCCCCCCCCCCCCCCCCCCCCCC[C@H](O)C(=O)N[C@@H](COP(=O)([O-])O[C@@H]1[C@H](O)[C@H](O)[C@@H](O)[C@H](O)[C@H]1O[C@@H]1O[C@H](CO)[C@@H](O)[C@H](O)[C@@H]1O)[C@H](O)[C@H](O)CCCCCCCCCCCCCC; InChIKey OLOYCUZQMOZKED-VPGYRMTFSA-M; synonyms MIPC-C; Man-1-2-Ins-1-P-Cer(t18:0/2-OH-26:0); mannose-inositol-P-ceramide-C; mannosylinositol phosphorylceramide C (C26); MetaCyc CPD-16394
ethylimine (cpd32311): formula C2H6N, charge 1, mass 44.076; SMILES CC=[NH2+]; InChIKey MPAYEWNVIPXRDP-UHFFFAOYSA-O; MetaCyc CPD-16814
(-)-syringaresinol (cpd32313): formula C22H26O8, charge 0, mass 418.443; SMILES COc1cc([C@@H]2OC[C@@H]3[C@H]2CO[C@H]3c2cc(OC)c(O)c(OC)c2)cc(OC)c1O; InChIKey KOWMJRJXZMEZLD-WRMVBYCNSA-N; MetaCyc CPD-20972
1,6-dihydroxynaphthalene (cpd32315): formula C10H8O2, charge 0, mass 160.172; SMILES Oc1ccc2c(O)cccc2c1; InChIKey FZZQNEVOYIYFPF-UHFFFAOYSA-N; synonyms 6-hydroxy-1-naphthol; naphthalene-1,6-diol; MetaCyc CPD-16635
8-methylnonanoate (cpd32316): formula C10H19O2, charge -1, mass 171.259; SMILES CC(C)CCCCCCC(=O)[O-]; InChIKey OAOABCKPVCUNKO-UHFFFAOYSA-M; synonyms 8-methylnonanoic acid; isodecanoate; isodecanoic acid; MetaCyc CPD-19622; reaction: ATP + CoA + 8-methylnonanoate <=> ADP + Phosphate + 8-methylnonanoyl-coA (rxn57252)
quercetin 3-O-[glucopyranosyl(1->6)glucopyranoside]-7-O-rhamnopyranoside (cpd32318): formula C33H40O21, charge 0, mass 772.666; SMILES C[C@@H]1O[C@H](Oc2cc(O)c3c(=O)c(O[C@@H]4O[C@H](CO[C@@H]5O[C@H](CO)[C@@H](O)[C@H](O)[C@H]5O)[C@@H](O)[C@H](O)[C@H]4O)c(-c4ccc(O)c(O)c4)oc3c2)[C@H](O)[C@H](O)[C@H]1O; InChIKey UVTUVMGAQABOCL-YQJBXTIASA-N; synonyms quercetin 3-O-gentiobioside-7-O-rhamnoside; quercetin 3-O-glucosyl(1->6)glucoside-7-O-rhamnoside; MetaCyc CPD-15024; reaction: UDP-L-rhamnose + quercetin-3-gentiobioside <=> UDP + quercetin 3-O-[glucopyranosyl(1->6)glucopyranoside]-7-O-rhamnopyranoside (rxn47746)
staphylobactin (cpd32321): MetaCyc CPD-21048
IPC-3 (C24) (cpd32323): formula C48H95NO13P, charge -1, mass 925.251; SMILES CCCCCCCCCCCCCCCCCCCCCC[C@H](O)C(=O)N[C@@H](COP(=O)([O-])O[C@@H]1[C@H](O)[C@H](O)[C@@H](O)[C@H](O)[C@H]1O)[C@H](O)[C@H](O)CCCCCCCCCCCCCC; InChIKey WHEIQLYBLPWARO-JCERAKAVSA-M; synonyms IPC-C (C24); Ins-1-P-Cer(t18:0/2-OH-24:0); inositol phosphoceramide C (C24); inositol-P-ceramide C (18:0/24:0); inositol-P-ceramide C (C24); MetaCyc CPD-16380
2,3-dihydroxy-4-phenylquinoline (cpd32324): formula C15H10NO2, charge -1, mass 236.249; SMILES O=c1[nH]c2ccccc2c(-c2ccccc2)c1[O-]; InChIKey QSRVMXWVVMILDI-UHFFFAOYSA-M; synonyms 2,3-quinolinediol; 3-hydroxy-4-phenyl-1H-quinolin-2-one; viridicatin; viridicatine; MetaCyc CPD-18297; reaction: (-)-cyclopenin <=> H+ + 2,3-dihydroxy-4-phenylquinoline + methyl isocyanate (rxn41357)
(E,3S)-2-(3-hydroxybutenyl)-thiohydroximate-O-sulfate (cpd32327): formula C5H7NO5S2, charge -2, mass 226.242; SMILES C=C[C@@H](O)CC(=S)[N-]OS(=O)(=O)[O-]; InChIKey XAKWVHXBXIFGOO-SCSAIBSYSA-L; synonyms (Z,3S)-2-(3-hydroxybutenyl)-thiohydroximate-O-sulfate; MetaCyc CPD-19499; reaction: H2O + (S)-2-hydroxy-but-3-enyl-glucosinolate <=> D-Glucose + H+ + (E,3S)-2-(3-hydroxybutenyl)-thiohydroximate-O-sulfate (rxn46497)
Ins-1-P-6-Man-1-2-Ins-1-P-Cer(d18:0/26:0) (cpd32329): formula C62H119NO24P2, charge -2, mass 1324.562; SMILES CCCCCCCCCCCCCCCCCCCCCCCCCC(=O)N[C@@H](COP(=O)([O-])O[C@@H]1[C@H](O)[C@H](O)[C@@H](O)[C@H](O)[C@H]1O[C@@H]1O[C@H](COP(=O)([O-])O[C@@H]2[C@H](O)[C@H](O)[C@@H](O)[C@H](O)[C@H]2O)[C@@H](O)[C@H](O)[C@@H]1O)[C@H](O)CCCCCCCCCCCCCCC; InChIKey UWNGTCLGBRQASV-PYKGJVMISA-L; synonyms M(IP)2C-1; M(IP)2C-A; inositol phosphomannosylinositol phosphoceramide A (C26); mannose-(inositol-P)2-ceramide-A; MetaCyc CPD-16364
5'-O-methylmelledonal (cpd32330): formula C24H30O8, charge 0, mass 446.496; SMILES COc1cc(C)c(C(=O)O[C@@H]2C[C@]3(C)[C@H]4[C@@H](O)C(C)(C)C[C@@]4(O)C=C(C=O)[C@]23O)c(O)c1; InChIKey PETDNGRBYPTDNI-QSNWBFGMSA-N; MetaCyc CPD-20198
b-lara-PEN-1:4 (cpd32331): synonyms beta-L-Araf; MetaCyc B-LARA-PEN-1:4